Organism: Ralstonia
Source: RegPrecise 3
Regulator type: Transcription factor
Genomes: Cupriavidus taiwanensis (1 genes); Ralstonia eutropha JMP134 (1 genes); Ralstonia metallidurans CH34 (2 genes); Ralstonia eutropha H16 (1 genes); Ralstonia pickettii 12J (1 genes)
Most common sites: ATTGGTCTA-(15)-ATTGGCAGT-(4)-GGGGCCAAT, ACCGGTTAC-(15)-ATCGGCCAT-(5)-ATAACCAGT, ATTGGTCAC-(16)-ATCGGTACT-(5)-GTCACCACT, GGTGGCTAC-(15)-ATTGGCGAT-(5)-GGTGCCACT

Regulated gene orthologs, most conserved first:
- PF02627 (4-carboxymuconolactone decarboxylase domain/alkylhydroperoxidase AhpD family core domain protein): 5 of 5 genomes (RALTA_A0958, Reut_A1806, Rmet_4317, H16_A0964, Rpic_3612)
- PF07883 (Cupin 2, conserved barrel): 1 of 5 genomes (Rmet_4316)

Regulog: H16_A0963 - Ralstonia
Regulator family: GntR/MocR
